Possible Homo sapiens genes, matched automatically to the figure's text: JUN, IL6, IL17A, MAPK8, IFNG, NFKB1, CXCL8, RELA, CXCL1, CXCL2, LTA, TNFSF14, TNFRSF14, IL18, LTBR, IL23A, PTGIS, PTGS2, STAT3, TNFRSF1A

Caption: KEGG pathway enrichment analysis of differentially expressed genes. Enrichment significance is represented by color intensity (−log10(FDR)), and gene count per pathway is indicated by circle size
Paper: Role of LIGHT in the Inflammatory Mechanisms of Psoriasis via Upregulation of Proliferation and Cytokine Production of Keratinocytes. Cheng‐bin Ye, et al. Immun Inflamm Dis. 2026 Feb;14(2). PMC12902193, F6
Pathway figure: KEGG pathway enrichment analysis of differentially expressed genes
